Man1a2 (MGI:MGI:104676)
Organism: Mus musculus
Type: Gene Ontology causal activity model

Annotated activities:
- Man1a2 acts causally upstream of or within glycoprotein metabolic process (occurs in bronchus epithelium; occurs in columnar/cuboidal epithelial cell) [PMID 17121831]
- Man1a2 acts causally upstream of or within respiratory gaseous exchange by respiratory system [PMID 17121831]
- Man1a2 acts causally upstream of or within glycoprotein metabolic process (occurs in columnar/cuboidal epithelial cell; occurs in bronchiole epithelium) [PMID 17121831]
- Man1a2 acts causally upstream of or within lung alveolus development (results in development of alveolar septum) [PMID 17121831]
Other statements:
- Man1a2 (located in Golgi membrane) [PMID 11042173]